EZR (ezrin)
Homo sapiens, CollecTRI2

Regulator class: candidate transcription cofactor
Content: signed links from curated resources and from text mining of abstracts (ExTRI2); counts in brackets are statements of an increase or a decrease

Activated targets (76):
- CD274 (CD274 molecule): ExTRI2 (9 up, 0 down); PMID 36795259, 34577564, 34577118, 35566582, 34681187, 35456317
- CTNNB1 (catenin beta 1): ExTRI2 (3 up, 0 down); PMID 30263387, 22528947, 16996217
- SLC9A3 (solute carrier family 9 member A3): ExTRI2 (3 up, 2 down); PMID 23405179, 10966919, 12861119, 37467022, 24398676, 15197272, 10541224, 20977906 and 1 more
- IL2 (interleukin 2): ExTRI2; PMID 17911601, 19124745
- MUC5AC (mucin 5AC, oligomeric mucus/gel-forming): ExTRI2 (3 up, 0 down); PMID 25591774
- CTTN (cortactin): ExTRI2; PMID 29758926, 28364518
- NFATC2 (nuclear factor of activated T cells 2): ExTRI2; PMID 36870952
- NOTCH1 (notch receptor 1): ExTRI2; PMID 36580262
- TGFB2 (transforming growth factor beta 2): ExTRI2 (2 up, 0 down); PMID 11331365, 15584904
- EPS8 (EGFR pathway substrate 8, signaling adaptor): ExTRI2; PMID 22262457
- PIK3R1 (phosphoinositide-3-kinase regulatory subunit 1): ExTRI2; PMID 31289527
- ACTA1 (actin alpha 1, skeletal muscle): ExTRI2; PMID 37171030
- PLOD2 (procollagen-lysine,2-oxoglutarate 5-dioxygenase 2): ExTRI2; PMID 33805564
- AKT1 (AKT serine/threonine kinase 1): ExTRI2 (5 up, 0 down); PMID 19038867, 15987432, 18003619, 22014578, 37629086, 31289527, 14704791
- CLIC5 (CLIC family member 5): ExTRI2; PMID 27108882
- ARHGAP18 (Rho GTPase activating protein 18): ExTRI2; PMID 38193818
- MMP2 (matrix metallopeptidase 2): ExTRI2 (5 up, 0 down); PMID 31289527, 18706093, 29899165
- ICAM1 (intercellular adhesion molecule 1): GOA
- VIM (vimentin): ExTRI2; PMID 26729407, 31936668
- HES1 (hes family bHLH transcription factor 1): ExTRI2; PMID 36580262
- RHOG (ras homolog family member G): ExTRI2; PMID 17881735
- RAG1 (recombination activating 1): ExTRI2; PMID 36241346
- MAPK14 (mitogen-activated protein kinase 14): ExTRI2; PMID 35551614
- CDH2 (cadherin 2): ExTRI2; PMID 24824262
- MYC (MYC proto-oncogene, bHLH transcription factor): ExTRI2; PMID 20010876, 37629086
- PTK2B (protein tyrosine kinase 2 beta): ExTRI2 (2 up, 0 down); PMID 18290763, 31289527
- NOX4 (NADPH oxidase 4): ExTRI2 (2 up, 0 down); PMID 33046439
- MAP2 (microtubule associated protein 2): ExTRI2; PMID 33326488
- CCL22 (C-C motif chemokine ligand 22): ExTRI2; PMID 33086476
- CD44 (CD44 molecule (IN blood group)): ExTRI2; PMID 23435957, 9637922, 28702704, 37629086
- DAG1 (dystroglycan 1): ExTRI2; PMID 18054267, 17297291
- PTGS2 (prostaglandin-endoperoxide synthase 2): ExTRI2 (2 up, 0 down); PMID 26936397, 27137931
- ABCC2 (ATP binding cassette subfamily C member 2): ExTRI2 (2 up, 0 down); PMID 24091598, 17825285
- RHOA (ras homolog family member A): ExTRI2 (6 up, 5 down); PMID 25144196, 22544491, 25618778, 28642362, 38193818, 37304008, 29321250, 23324271 and 3 more
- ABCB1 (ATP binding cassette subfamily B member 1): ExTRI2 (3 up, 0 down); PMID 24091598, 21281239, 21837648, 26888084, 33974673, 32173323
- TNFRSF1A (TNF receptor superfamily member 1A): ExTRI2; PMID 18781302
- RHOC (ras homolog family member C): ExTRI2; PMID 22544491
- TGFB1 (transforming growth factor beta 1): ExTRI2 (2 up, 0 down); PMID 34795945, 25051016
- ISYNA1 (inositol-3-phosphate synthase 1): ExTRI2; PMID 26936397
- CAST (calpastatin): ExTRI2; PMID 14996907
- BCL2 (BCL2 apoptosis regulator): ExTRI2; PMID 29899165
- SLC2A1 (solute carrier family 2 member 1): ExTRI2; PMID 31409174, 24726496
- MISP (mitotic spindle positioning): ExTRI2; PMID 29669740
- PDGFRB (platelet derived growth factor receptor beta): ExTRI2; PMID 37171030
- FN1 (fibronectin 1): ExTRI2; PMID 33086476
- YAP1 (Yes1 associated transcriptional regulator): ExTRI2 (4 up, 0 down); PMID 36795259, 32289287, 37791063, 31372056, 24778256, 38015078
- MMP9 (matrix metallopeptidase 9): ExTRI2 (2 up, 0 down); PMID 33086476, 29899165, 31289527
- ARHGAP1 (Rho GTPase activating protein 1): ExTRI2; PMID 38193818
- RDX (radixin): ExTRI2; PMID 23405179
- SMOC2 (SPARC related modular calcium binding 2): ExTRI2; PMID 25915847
- ROCK1 (Rho associated coiled-coil containing protein kinase 1): ExTRI2; PMID 22544491
- PTK2 (protein tyrosine kinase 2): ExTRI2; PMID 31811703, 15647376
- FUT4 (fucosyltransferase 4): ExTRI2; PMID 28423676
- DNAH8 (dynein axonemal heavy chain 8): ExTRI2; PMID 26149384
- TRIB3 (tribbles pseudokinase 3): ExTRI2; PMID 27137931
- AQP1 (aquaporin 1 (Colton blood group)): ExTRI2; PMID 25311759
- PAK1 (p21 (RAC1) activated kinase 1): ExTRI2; PMID 17538024
- IL1B (interleukin 1 beta): ExTRI2 (2 up, 0 down); PMID 33967974, 35551614
- SLTM (SAFB like transcription modulator): ExTRI2; PMID 22629406
- KCNK2 (potassium two pore domain channel subfamily K member 2): ExTRI2; PMID 28085542
- ITGAM (integrin subunit alpha M): ExTRI2; PMID 33086476
- ALPI (alkaline phosphatase, intestinal): ExTRI2; PMID 24928904
- XIAP (X-linked inhibitor of apoptosis): ExTRI2 (2 up, 0 down); PMID 24462708, 29599290
- RAC1 (Rac family small GTPase 1): ExTRI2 (6 up, 2 down); PMID 25618778, 24614149, 20156804, 29540766, 20395446, 12802084, 37304008, 16510591 and 1 more
- BCRP1 (BCR pseudogene 1): ExTRI2; PMID 31409174
- EGFR (epidermal growth factor receptor): ExTRI2 (2 up, 0 down); PMID 28702704, 26936397
- TNF (tumor necrosis factor): ExTRI2; PMID 35551614
- DDIT3 (DNA damage inducible transcript 3): ExTRI2; PMID 27137931
- DDIT4 (DNA damage inducible transcript 4): ExTRI2; PMID 27137931
- MSN (moesin): ExTRI2; PMID 23405179, 31860744
- CDC42 (cell division cycle 42): ExTRI2 (5 up, 0 down); PMID 19307303, 17538024, 37304008, 17297291
- VEGFA (vascular endothelial growth factor A): ExTRI2; PMID 33086476
- MCF2 (MCF.2 cell line derived transforming sequence): ExTRI2; PMID 21712385
- SLC4A2 (solute carrier family 4 member 2): ExTRI2; PMID 25311759
- AURKA (aurora kinase A): ExTRI2; PMID 26936397
- CFTR (CF transmembrane conductance regulator): ExTRI2 (2 up, 0 down); PMID 25311759, 10893422, 10047517, 11937500

Repressed targets (27):
- PCNA (proliferating cell nuclear antigen): ExTRI2; PMID 16585385
- IGFBP2 (insulin like growth factor binding protein 2): ExTRI2 (2 up, 1 down); PMID 22869145
- NF2 (NF2, moesin-ezrin-radixin like (MERLIN) tumor suppressor): ExTRI2; PMID 22015780, 29626191
- CCND1 (cyclin D1): ExTRI2 (1 up, 1 down); PMID 26936397, 29899165
- SLC34A1 (solute carrier family 34 member 1): ExTRI2; PMID 16105044, 23614908
- TP53 (tumor protein p53): ExTRI2 (1 up, 1 down); PMID 33326488, 29899165
- ESR1 (estrogen receptor 1): ExTRI2; PMID 36386154
- CDH1 (cadherin 1): ExTRI2 (0 up, 6 down); PMID 23435957, 25955302, 18155831, 12451995, 26933912, 22528947
- CCN2 (cellular communication network factor 2): ExTRI2 (1 up, 1 down); PMID 37791063, 19165868
- BAX (BCL2 associated X, apoptosis regulator): ExTRI2 (0 up, 2 down); PMID 26311104, 29899165
- CDKN1A (cyclin dependent kinase inhibitor 1A): ExTRI2; PMID 29899165
- AJAP1 (adherens junctions associated protein 1): ExTRI2; PMID 35311087
- IL6 (interleukin 6): ExTRI2; PMID 25231728, 34769119
- IL1RN (interleukin 1 receptor antagonist): ExTRI2; PMID 33967974
- SLC9A1 (solute carrier family 9 member A1): ExTRI2 (1 up, 1 down); PMID 17977945, 37693593
- DDX3X (DEAD-box helicase 3 X-linked): ExTRI2 (2 up, 1 down); PMID 26149384
- NFATC1 (nuclear factor of activated T cells 1): ExTRI2; PMID 36870952
- CASP3 (caspase 3): ExTRI2; PMID 29899165
- CDH5 (cadherin 5): ExTRI2; PMID 33643788
- PPP3CA (protein phosphatase 3 catalytic subunit alpha): ExTRI2; PMID 19165868
- MYL11 (myosin light chain 11): ExTRI2; PMID 25144196
- KRT18 (keratin 18): ExTRI2; PMID 26933912
- CCNA2 (cyclin A2): ExTRI2 (0 up, 3 down); PMID 15965500
- ATF3 (activating transcription factor 3): ExTRI2 (1 up, 1 down); PMID 27137931, 19165868
- GFAP (glial fibrillary acidic protein): ExTRI2; PMID 35929192
- AQP2 (aquaporin 2): ExTRI2; PMID 28754689
- IL10 (interleukin 10): ExTRI2 (1 up, 3 down); PMID 26673134, 33086476

Targets with no sign in the literature, given a positive sign by the database's default rules (25):
- ABCB4 (ATP binding cassette subfamily B member 4): ExTRI2; PMID 24091598
- ADRA1B (adrenoceptor alpha 1B): ExTRI2; PMID 16352594
- AKAP1 (A-kinase anchoring protein 1): ExTRI2; PMID 9009265
- AQP5 (aquaporin 5): ExTRI2; PMID 34948308
- BCR (BCR activator of RhoGEF and GTPase): ExTRI2; PMID 36241346
- CAMP (cathelicidin antimicrobial peptide): ExTRI2; PMID 28702704
- DLG1 (discs large MAGUK scaffold protein 1): ExTRI2; PMID 20551903
- FASLG (Fas ligand): ExTRI2; PMID 26010871
- GJA1 (gap junction protein alpha 1): ExTRI2; PMID 29259079, 31266855, 28077322
- HSPG2 (heparan sulfate proteoglycan 2): ExTRI2; PMID 25073508
- MAPK8 (mitogen-activated protein kinase 8): ExTRI2; PMID 23338238
- MET (MET proto-oncogene, receptor tyrosine kinase): ExTRI2; PMID 22629406
- MIR183 (microRNA 183): ExTRI2; PMID 22851079
- MYLIP (myosin regulatory light chain interacting protein): ExTRI2; PMID 14550572
- NHERF1 (NHERF family PDZ scaffold protein 1): ExTRI2; PMID 19591839, 16129695, 14665715
- NHERF2 (NHERF family PDZ scaffold protein 2): ExTRI2; PMID 12861119
- NOS3 (nitric oxide synthase 3): ExTRI2; PMID 19038867
- PDPN (podoplanin): ExTRI2; PMID 22352427
- PLCB1 (phospholipase C beta 1): ExTRI2; PMID 25618778
- POTEF (POTE ankyrin domain family member F): ExTRI2; PMID 10219631
- PRKAA2 (protein kinase AMP-activated catalytic subunit alpha 2): ExTRI2; PMID 19038867
- PTH1R (parathyroid hormone 1 receptor): ExTRI2; PMID 21672629
- SDC2 (syndecan 2): ExTRI2; PMID 12860416
- SLC6A12 (solute carrier family 6 member 12): ExTRI2; PMID 19348776
- STAT3 (signal transducer and activator of transcription 3): ExTRI2; PMID 25231728
